Homophilic Interaction of CD147 Promotes IL-6-Mediated Cholangiocarcinoma Invasion via the NFKB-Dependent Pathway
Homophilic Interaction of CD147 Promotes IL-6-Mediated Cholangiocarcinoma Invasion via the NF-κB-Dependent Pathway. Paweena Dana, et al. Int J Mol Sci. 2021 Dec;22(24):13496. PMC8706168, F9

Proposed mechanism of CD147-induced cytokine production and mediated invasion in CCA. Roles of soluble CD147 are demonstrated. The involvements of NF-κB translocation and CD147 homophilic interaction in the CD147-dependent mechanism are suggested. Modulation of CD147, NF-κB translocation, or proinflammatory cytokine actions might, therefore, slow the disease progression and improve the prognosis.

Candidate Homo sapiens genes, from OCR of the figure and alias matching: IK, CXCR2, CXCR1
